Pathway figure: Model for the Self-Incompatibility response in Arabidopsis
Paper: A conserved role for the ARC1 E3 ligase in Brassicaceae self-incompatibility. Emily Indriolo, et al. Front Plant Sci. 2014;5:181. PMC4017152, F1

Caption: Model for the Self-Incompatibility response in Arabidopsis. Upon pollen contact with the stigmatic papilla, the papilla must determine if the pollen grain is self or non-self. For a self-pollen grain, the SCR/SP11 ligand binds to SRK, and SRK will then become phosphorylated. ARC1 interacts with the phosphorylated cytoplasmic kinase domain of SRK and become phosphorylated and activated. ARC1 then seeks its target for ubiquitination, Exo70A1, which is located at the plasma membrane in preparation for exocyst-mediated exocytosis. ARC1, with the help of an E1 activating enzyme and E2 conjugating enzyme, ubiquitinates Exo70A1. The nature of this ubiquitination is not known, as it could be either mono-ubiqitination resulting in Exo70A1 relocalization, or poly ubiquitination leading to degradation of Exo70A1 by the 26S proteosome. Either way, the inhibition of Exo70A1 appears to activate an autophagic response that leads to degradation of the secretory vesicles. There is also another (unknown) factor functioning downstream of SRK in this pathway. How ARC1, this factor, and the ubiquitination of Exo70A1 signals for autophagy is not known. Once the secretory vesicles have been removed, the self-pollen grain will not receive the resources needed for hydration and germination; as a result will be rejected.
